tetradecyltrimethylammonium
Homo sapiens, Comparative Toxicogenomics Database, MeSH C009410

Interactions in context:
- tetradecyltrimethylammonium inhibits the reaction [IYD protein results in increased metabolism of Monoiodotyrosine] (PMID 33352258)
